iEC042_1314: Lipopolysaccharide Biosynthesis / Recycling
Organism: Escherichia coli 042
56 reactions and 43 genes.

- ATP [cytosol] + Core oligosaccharide lipid A [cytosol] + H2O [cytosol] -> ADP [cytosol] + Core oligosaccharide lipid A [periplasm] + H+ [cytosol] + Phosphate [cytosol]. Core oligosaccharide lipid A transport via ABC system (periplasm), encoded by msbA.
- Core oligosaccharide lipid A + Undecaprenyl diphosphate -> Core oligosaccharide lipid A diphosphate + Undecaprenyl phosphate in the periplasm. Lipid A core kinase (periplasm), encoded by EC042_2407.
- ATP [cytosol] + Core oligosaccharide lipid A diphosphate [periplasm] + H2O [cytosol] -> ADP [cytosol] + Core oligosaccharide lipid A diphosphate [extracellular space] + H+ [cytosol] + Phosphate [cytosol]. Core oligosaccharide lipid A diphosphate transport via ABC system (periplasm to extracellular), encoded by EC042_3490 and EC042_3491 and EC042_3489 and EC042_4736 and EC042_4737.
- Undecaprenyl phosphate [periplasm] -> Undecaprenyl phosphate [cytosol]. Undecaprenyl phosphate transport (cytoplasm to periplasm), no gene assigned.
- Undecaprenyl phosphate + Uridine 5''-diphospho-{beta}-4-deoxy-4-formamido-L-arabinose -> Undecaprenyl phosphate-4-amino-4-formyl-L-arabinose + UDP in the cytosol. Undecaprenyl phosphate-L-Ara4FN transferase, encoded by arnC.
- H2O + Undecaprenyl phosphate-4-amino-4-formyl-L-arabinose -> Formate + Undecaprenyl phosphate-4-amino-4-deoxy-L-arabinose in the cytosol. Undecaprenyl phosphate-L-Ara4FN formylase, encoded by EC042_2499.
- Undecaprenyl phosphate-4-amino-4-deoxy-L-arabinose [cytosol] -> Undecaprenyl phosphate-4-amino-4-deoxy-L-arabinose [periplasm]. Transport (cytoplasm to periplasm), encoded by EC042_2501 and EC042_2502.
- Core oligosaccharide lipid A + Undecaprenyl phosphate-4-amino-4-deoxy-L-arabinose -> 4-Amino-4-deoxy-L-arabinose modified core oligosaccharide lipid A + Undecaprenyl phosphate in the periplasm. 4-amino-4-deoxy-L-arabinotransferase (LPS lipid A modification, periplasmic face of membrane)), encoded by arnT.
- 4-Amino-4-deoxy-L-arabinose modified core oligosaccharide lipid A [periplasm] + ATP [cytosol] + H2O [cytosol] -> 4-Amino-4-deoxy-L-arabinose modified core oligosaccharide lipid A [extracellular space] + ADP [cytosol] + H+ [cytosol] + Phosphate [cytosol]. Arabinose modified core oligosaccharide lipid A transport via ABC system (periplasm to extracellular), encoded by EC042_3490 and EC042_3491 and EC042_3489 and EC042_4736 and EC042_4737.
- ATP [cytosol] + Core oligosaccharide lipid A [periplasm] + H2O [cytosol] -> ADP [cytosol] + Core oligosaccharide lipid A [extracellular space] + H+ [cytosol] + Phosphate [cytosol]. Core oligosaccharide lipid A transport via ABC system (periplasm to extracellular), encoded by EC042_3490 and EC042_3491 and EC042_3489 and EC042_4736 and EC042_4737.
- Core oligosaccharide lipid A + H+ + Hexadecanoate (n-C16:0) -> H2O + Hepta-acylated core oligosaccharide lipid A (E. coli) in the extracellular space. Core oligosaccharide lipid A:hexadecanoate transferase (n-C16:0) (extracellular membrane), encoded by pagP.
- ATP [cytosol] + (enterobacterial common antigen)x4 core oligosaccharide lipid A [periplasm] + H2O [cytosol] -> ADP [cytosol] + (enterobacterial common antigen)x4 core oligosaccharide lipid A [extracellular space] + H+ [cytosol] + Phosphate [cytosol]. Enterobacterial common antigen (x4) core oligosaccharide lipid A transport via ABC system (periplasm to extracellular), encoded by EC042_3490 and EC042_3491 and EC042_3489 and EC042_4736 and EC042_4737.
- Undecaprenyl-diphospho N-acetylglucosamine-N-acetylmannosaminuronate-N-acetamido-4,6-dideoxy-D-galactose [cytosol] -> Undecaprenyl-diphospho N-acetylglucosamine-N-acetylmannosaminuronate-N-acetamido-4,6-dideoxy-D-galactose [periplasm]. Enterobacterial common antigen transferase (flippase, cytoplasm to periplasm), encoded by wzxE.
- 2 Undecaprenyl-diphospho N-acetylglucosamine-N-acetylmannosaminuronate-N-acetamido-4,6-dideoxy-D-galactose -> (enterobacterial common antigen)x2 undecaprenyl-diphosphate + H+ + Undecaprenyl diphosphate in the periplasm. Enterobacterial common antigen polymerase (periplasm), encoded by rffT and wzzE.
- (enterobacterial common antigen)x2 undecaprenyl-diphosphate + Undecaprenyl-diphospho N-acetylglucosamine-N-acetylmannosaminuronate-N-acetamido-4,6-dideoxy-D-galactose -> (enterobacterial common antigen)x3 undecaprenyl-diphosphate + H+ + Undecaprenyl diphosphate in the periplasm. Enterobacterial common antigen polymerase (periplasm), encoded by rffT and wzzE.
- (enterobacterial common antigen)x3 undecaprenyl-diphosphate + Undecaprenyl-diphospho N-acetylglucosamine-N-acetylmannosaminuronate-N-acetamido-4,6-dideoxy-D-galactose -> (enterobacterial common antigen)x4 undecaprenyl-diphosphate + H+ + Undecaprenyl diphosphate in the periplasm. Enterobacterial common antigen polymerase (periplasm), encoded by rffT and wzzE.
- Inner core oligosaccharide lipid A (E coli) + UDPglucose -> Glucosyl-inner core oligosaccharide lipid A + H+ + UDP in the cytosol. Glucosyltransferase I (LPS core synthesis), encoded by rfaG.
- ATP [cytosol] + H2O [cytosol] + KDO(2)-lipid IV(A) [periplasm] -> ADP [cytosol] + H+ [cytosol] + KDO(2)-lipid IV(A) [extracellular space] + Phosphate [cytosol]. KDO(2)-lipid IV A transport via ABC system (periplasm to extracellular), encoded by EC042_3490 and EC042_3491 and EC042_3489 and EC042_4736 and EC042_4737.
- D-Arabinose 5-phosphate + H2O + Phosphoenolpyruvate -> 3-Deoxy-D-manno-octulosonate 8-phosphate + Phosphate in the cytosol. 3-deoxy -D-manno-octulosonic -acid 8-phosphate synthase (EC 2.5.1.55), encoded by kdsA.
- H2O + 3-Deoxy-D-manno-octulosonate 8-phosphate -> 3-Deoxy-D-manno-2-octulosonate + Phosphate in the cytosol. 3-deoxy-manno-octulosonate-8-phosphatase (EC 3.1.3.45), encoded by kdsC.
- CTP + 3-Deoxy-D-manno-2-octulosonate -> CMP-3-deoxy-D-manno-octulosonate + Diphosphate in the cytosol. 3-deoxy-manno-octulosonate cytidylyltransferase (EC 2.7.7.38), encoded by kdsB.
- CMP-3-deoxy-D-manno-octulosonate + 2,3,2'3'-Tetrakis(beta-hydroxymyristoyl)-D-glucosaminyl-1,6-beta-D-glucosamine 1,4'-bisphosphate -> CMP + H+ + KDO-lipid IV(A) in the cytosol. 3-deoxy-D-manno-octulosonic acid transferase (EC 2.4.99.12), encoded by kdtA.
- CMP-3-deoxy-D-manno-octulosonate + KDO-lipid IV(A) -> CMP + H+ + KDO(2)-lipid IV(A) in the cytosol. 3-deoxy-D-manno-octulosonic acid transferase (EC 2.4.99.13), encoded by kdtA.
- Dodecanoyl-ACP (n-C12:0ACP) + KDO(2)-lipid IV(A) -> Acyl carrier protein + KDO(2)-lipid IV(A) with laurate in the cytosol. Endotoxin Synthesis (lauroyl transferase) (EC 2.3.1.241), encoded by htrB.
- (R)-3-Hydroxytetradecanoyl-[acyl-carrier protein] + UDP-N-acetyl-D-glucosamine <-> Acyl carrier protein + UDP-3-O-(3-hydroxytetradecanoyl)-N-acetylglucosamine in the cytosol. UDP-N-acetylglucosamine acyltransferase (EC 2.3.1.129), encoded by acpP and lpxA.
- H2O + UDP-3-O-(3-hydroxytetradecanoyl)-N-acetylglucosamine -> Acetate + UDP-3-O-(3-hydroxytetradecanoyl)-D-glucosamine in the cytosol. UDP-3-O-acetylglucosamine deacetylase (EC 3.5.1.108), encoded by lpxC.
- (R)-3-Hydroxytetradecanoyl-[acyl-carrier protein] + UDP-3-O-(3-hydroxytetradecanoyl)-D-glucosamine -> Acyl carrier protein + H+ + UDP-2,3-bis(3-hydroxytetradecanoyl)glucosamine in the cytosol. UDP-3-O-(3-hydroxymyristoyl)glucosamine acyltransferase (EC 2.3.1.191), encoded by lpxD.
- 2,3-Bis(3-hydroxytetradecanoyl)-beta-D-glucosaminyl 1-phosphate + UDP-2,3-bis(3-hydroxytetradecanoyl)glucosamine -> H+ + Lipid A Disaccharide + UDP in the cytosol. Lipid A disaccaride synthase (EC 2.4.1.182), encoded by lpxB.
- ATP + Lipid A Disaccharide -> ADP + H+ + 2,3,2'3'-Tetrakis(beta-hydroxymyristoyl)-D-glucosaminyl-1,6-beta-D-glucosamine 1,4'-bisphosphate in the cytosol. Tetraacyldisaccharide 4'kinase (EC 2.7.1.130), encoded by lpxK.
- H2O + UDP-2,3-bis(3-hydroxytetradecanoyl)glucosamine -> 2 H+ + 2,3-Bis(3-hydroxytetradecanoyl)-beta-D-glucosaminyl 1-phosphate + UMP in the cytosol. UDP-sugar hydrolase (EC 3.6.1.54), encoded by lpxH.
- KDO(2)-lipid IV(A) with laurate + Myristoyl-ACP (n-C14:0ACP) -> Acyl carrier protein + KDO(2)-lipid (A) in the cytosol. Endotoxin Synthesis (myristoyl transferase) (EC 2.3.1.243), encoded by msbB.
- ADP-L-glycero-D-manno-heptose + KDO(2)-lipid (A) -> ADP + H+ + Heptosyl-kdo2-lipidA in the cytosol. Heptosyltransferase I (LPS core synthesis) (EC 2.4), encoded by rfaC.
- ADP-L-glycero-D-manno-heptose + Heptosyl-kdo2-lipidA -> ADP + H+ + Heptosyl-heptosyl-kdo2-lipidA in the cytosol. Heptosyltransferase II (LPS core synthesis) (EC 2), encoded by rfaF.
- ATP + Heptosyl-heptosyl-kdo2-lipidA -> ADP + H+ + Phospho-heptosyl-heptosyl-kdo2-lipidA in the cytosol. LPS heptose kinase I (LPS core synthesis), encoded by rfaP.
- ADP-L-glycero-D-manno-heptose + Phospho-heptosyl-heptosyl-kdo2-lipidA -> ADP + H+ + Heptosyl-phospho-heptosyl-heptosyl-kdo2-lipidA in the cytosol. Heptosyltransferase III (LPS core synthesis), encoded by rfaQ.
- ATP [cytosol] + H2O [cytosol] + KDO(2)-lipid (A) [cytosol] -> ADP [cytosol] + H+ [cytosol] + KDO(2)-lipid (A) [periplasm] + Phosphate [cytosol]. Lipid A transport via ABC system (periplasm), encoded by msbA.
- ATP [cytosol] + H2O [cytosol] + KDO(2)-lipid (A) [periplasm] -> ADP [cytosol] + H+ [cytosol] + KDO(2)-lipid (A) [extracellular space] + Phosphate [cytosol]. Lipid A transport via ABC system (periplasm to extracellular), encoded by EC042_3490 and EC042_3491 and EC042_3489 and EC042_4736 and EC042_4737.
- H+ + Hexadecanoate (n-C16:0) + KDO(2)-lipid (A) -> H2O + Hepta-acylated KDO(2)-lipid (A) in the extracellular space. Lipid A:hexadecanoate transferase (n-C16:0) (extracellular membrane), encoded by pagP.
- KDO(2)-lipid (A) + Phosphatidylethanolamine (dihexadec-9enoyl, n-C16:1) -> 1,2-Diacyl-sn-glycerol (dihexadec-9-enoyl, n-C16:1) + Phosphoethanolamine KDO(2)-lipid (A) in the periplasm. Phosphoethanolamine transferase (c-C16:1), encoded by eptb.
- ATP [cytosol] + Phosphoethanolamine KDO(2)-lipid (A) [periplasm] + H2O [cytosol] -> ADP [cytosol] + Phosphoethanolamine KDO(2)-lipid (A) [extracellular space] + H+ [cytosol] + Phosphate [cytosol]. Phosphoethanolamine lipid A transport via ABC system (periplasm to extracellular), encoded by EC042_3490 and EC042_3491 and EC042_3489 and EC042_4736 and EC042_4737.
- KDO(2)-lipid (A) + Phosphatidylethanolamine (dioctadec-11-enoyl, n-C18:1) -> 1,2-Diacyl-sn-glycerol (dioctadec-11-enoyl, n-C18:1) + Phosphoethanolamine KDO(2)-lipid (A) in the periplasm. Phosphoethanolamine transferase (c-C16:1), encoded by eptb.
- Cis-hexadec-9-enoyl-[acyl-carrier protein] (n-C16:1) + KDO(2)-lipid IV(A) -> Acyl carrier protein + KDO(2)-lipid IV(A) with palmitoleoyl in the cytosol. Endotoxin Synthesis (palmitoleoyl ACP), encoded by lpxP.
- KDO(2)-lipid IV(A) with palmitoleoyl + Myristoyl-ACP (n-C14:0ACP) -> Acyl carrier protein + Cold adapted KDO(2)-lipid (A) in the cytosol. Endotoxin Synthesis (myristoyl transferase), encoded by msbB.
- ATP [cytosol] + H2O [cytosol] + Cold adapted KDO(2)-lipid (A) [cytosol] -> ADP [cytosol] + H+ [cytosol] + Cold adapted KDO(2)-lipid (A) [periplasm] + Phosphate [cytosol]. Lipid (cold) A transport via ABC system (periplasm), encoded by msbA.
- ATP [cytosol] + H2O [cytosol] + Cold adapted KDO(2)-lipid (A) [periplasm] -> ADP [cytosol] + H+ [cytosol] + Cold adapted KDO(2)-lipid (A) [extracellular space] + Phosphate [cytosol]. Cold lipid A transport via ABC system (periplasm to extracellular), encoded by EC042_3490 and EC042_3491 and EC042_3489 and EC042_4736 and EC042_4737.
- ATP [cytosol] + H2O [cytosol] + (O16 antigen)x4 core oligosaccharide lipid A [periplasm] -> ADP [cytosol] + H+ [cytosol] + (O16 antigen)x4 core oligosaccharide lipid A [extracellular space] + Phosphate [cytosol]. O16 antigen (x4) core oligosaccharide lipid A transport via ABC system (periplasm to extracellular), encoded by EC042_3490 and EC042_3491 and EC042_3489 and EC042_4736 and EC042_4737.
- Acetyl-CoA + Rhamanosyl-N-acetylglucosamyl-undecaprenyl diphosphate -> O-acetyl-rhamanosyl-N-acetylglucosamyl-undecaprenyl diphosphate + Coenzyme A in the cytosol. Rhamanosyl-N-acetylglucosamyl-undecaprenyl diphosphate O-acetyltransferase (LPS O16 antigen biosynthesis), encoded by wbbJ.
- Galactofuranosyl-glucosyl-O-acetyl-rhamanosyl-N-acetylglucosamyl-undecaprenyl diphosphate + UDPglucose -> H+ + O16 antigen undecaprenyl diphosphate + UDP in the cytosol. Glucosyltransferase II (LPS O16 antigen biosynthesis), no gene assigned.
- Sedoheptulose 7-phosphate -> D-Glycero-D-manno-heptose 7-phosphate in the cytosol. Sedoheptulose 7-phosphate isomerase (EC 5.3.1.28), encoded by gmhA.
- ATP + D-Glycero-D-manno-heptose 7-phosphate -> ADP + D-Glycero-D-manno-heptose 1,7-bisphosphate + H+ in the cytosol. D-glycero-D-manno-heptose 7-phosphate kinase, encoded by hldE.
- D-Glycero-D-manno-heptose 1,7-bisphosphate + H2O -> D-Glycero-D-manno-heptose 1-phosphate + Phosphate in the cytosol. D-glycero-D-manno-heptose 1,7-bisphosphate phosphatase, encoded by gmhB.
- ATP + D-Glycero-D-manno-heptose 1-phosphate + H+ -> ADP-D-glycero-D-manno-heptose + Diphosphate in the cytosol. D-glycero-D-manno-hepose 1-phosphate adenyltransferase (EC 2.7.7.70), encoded by hldE.
- ADP-D-glycero-D-manno-heptose -> ADP-L-glycero-D-manno-heptose in the cytosol. ADP-D-glycero-D-manno-heptose epimerase (EC 5.1.3.20), encoded by rfaD.
- Nicotinamide adenine dinucleotide + UDP-D-glucuronate -> CO2 + Nicotinamide adenine dinucleotide - reduced + UDP-4-keto-pyranose in the cytosol. UDP-glucuronate C-4'' decarboxylase (EC 1.1.1.305), encoded by arnA.
- L-Glutamate + UDP-4-keto-pyranose <-> 2-Oxoglutarate + Uridine 5''-diphospho-{beta}-4-deoxy-4-amino-L-arabinose in the cytosol. UDP-4''-ketopentose:UDP-4-amino-4-deoxy-L-arabinose aminotransferase (EC 2.6.1.87), encoded by arnB.
- 10-Formyltetrahydrofolate + Uridine 5''-diphospho-{beta}-4-deoxy-4-amino-L-arabinose -> H+ + 5,6,7,8-Tetrahydrofolate + Uridine 5''-diphospho-{beta}-4-deoxy-4-formamido-L-arabinose in the cytosol. UDP-L-Ara4N formyltransferase (EC 2.1.2.13), encoded by arnA.

Genes: EC042_3490, EC042_3491, EC042_3489, EC042_4736, EC042_4737, rfaD, EC042_2407, msbA, rffT, wzzE, wzxE, htrB, msbB, lpxP, rfaG, hldE, gmhB, rfaP, rfaC, rfaF, rfaQ, pagP, lpxB, kdtA, kdsB, kdsC, kdsA, arnT, wbbJ, eptb, gmhA, lpxK, lpxD, acpP, lpxA, lpxH, arnA, arnB, lpxC, EC042_2501, EC042_2502, EC042_2499, arnC